Pathway figure: Rickettsia species synthesize fatty acids and glycerophospholipids from host precursors
Paper: Wholly Rickettsia! Reconstructed Metabolic Profile of the Quintessential Bacterial Parasite of Eukaryotic Cells. Timothy P. Driscoll, et al. mBio. 2017 Sep-Oct;8(5):e00859-17. PMC5615194, F2
Text mining of the figure suggests these Homo sapiens genes: SLC25A1, MCAT, GNAS, AASDHPPT, PLD3, PLD1, LIPA, PLD4, PLD6, SCGB1D2, PCCB, IRF6, PSD, PLD5, LPA, PLD2, PCCA, PC, PTDSS1

Caption: Rickettsia species synthesize fatty acids and glycerophospholipids from host precursors. (Dashed box) Predicted imported substrates dephospho-CoA and biotin are required for holo-ACP synthesis and loading of the biotin carboxyl carrier protein, respectively, which collectively lead to the formation of malonyl-ACP. As Rickettsia species lack ACC, a conserved PCC complex is predicted to generate malonyl-CoA (green). Type II fatty acid synthesis (pink) is utilized by Rickettsia species to generate octanoyl-ACP for lipoate synthesis (light green), β-hydroxyacyl-ACPs (14C and 16C) and acyl-ACPs (16C and 18C) for Kdo2-lipid A synthesis (light blue), and hexadecanoyl-ACP for glycerophospholipid synthesis (dark blue). Acyl chain incorporation into lipid A follows the structure deduced for R. typhi (). While both DHAP and G3P are known to be imported from the host (, ), Rickettsia species lack enzymes to generate LPA via the first incorporation of hexadecanoyl-ACP (the gray circle represents this pathway hole). All enzymes subsequent to this step are highly conserved (see ), generating the predominant glycerophospholipids characterized in Rickettsia membranes (inset at upper right) (). Dashed lines illustrate possible Pld-mediated salvage pathways for bacterial PE, as well as host PE and PC (orange). If PC () and cardiolipin () are incorporated into Rickettsia membranes, both must be acquired from the host (orange).
